Organism: Solidesulfovibrio magneticus (strain ATCC 700980 / DSM 13731 / RS-1) (Desulfovibrio magneticus)

Sub-pathway: (R)-pantothenate from (R)-pantoate and beta-alanine
Step 1 of 1: Pantothenate synthetase, gene panC (DMR_42060), UniProt C4XPZ7, EC 6.3.2.1
  (R)-pantoate + beta-alanine + ATP = (R)-pantothenate + AMP + diphosphate + H(+) [RHEA:10912]
  Location: Cytoplasm
  Function: Catalyzes the condensation of pantoate with beta-alanine in an ATP-dependent reaction via a pantoyl-adenylate intermediate.
  Evidence for the pathway: by sequence model

Pathway: (R)-pantothenate biosynthesis (cofactor biosynthesis) in Solidesulfovibrio magneticus (strain ATCC 700980 / DSM 13731 / RS-1) (Desulfovibrio magneticus).
